Glycan: (Gal)3 (GalNAc)1 (GlcNAc)3 (S)1
KEGG glycan G05460

Properties
  Mass: 1397.3
  Composition: (Gal)3 (GalNAc)1 (GlcNAc)3 (S)1

Cross-references
  CCSD
  GlyTouCan: G04143WH
  JCGGDB: JCGG-STR011685
